glycine betaine biosynthesis I (Gram-negative bacteria)

Source: MetaCyc pathway diagram

Processes:
1. A + choline <=> betaine aldehyde + A(H2)
   catalysed by: BetA [membrane]; BetA (inhibited by Ag+, Cu2+, Mn2+, p-chloromercuribenzoate, iodoacetate, Hg2+); BetA; choline dehydrogenase; peroxisomal choline monooxygenase
2. H2O + betaine aldehyde + NAD+ <=> NADH + glycine betaine + 2 H+
   catalysed by: betaine aldehyde dehydrogenase; betaine aldehyde / aminoaldehyde dehydrogenase [peroxisome]; BetB; α-aminoadipic semialdehyde dehydrogenase; GbsA; GbsA (needs or is activated by K+, NADP+, NAD+, glycine betaine, pro); BetB (needs or is activated by K+) (inhibited by Zn2+, choline, 3-methylbutanal, acetaldehyde, phenylacetaldehyde, Hg2+, trimethylacetaldehyde, D-glyceraldehyde, N-monomethylethanolamine, benzaldehyde, tetramethylammonium, butyrylcholine, p-chloromercuribenzoate, N-dimethylethanolamine)

Identifier: BETSYN-PWY
